methyl-beta-cyclodextrin
Neogale vison, Comparative Toxicogenomics Database, MeSH C108732

Interactions in context:
- methyl-beta-cyclodextrin inhibits the reaction [pentabromophenol results in decreased expression of and results in decreased stability of TGFBR2 protein] (PMID 28230093)
- methyl-beta-cyclodextrin inhibits the reaction [pentabromophenol results in increased degradation of and affects the localization of TGFBR2 protein] (PMID 28230093)
